TCA cycle;Carbon fixation;CO2 fixation in Chlamydomonas reinhardtii
Subsystem of iRC1080, a genome-scale metabolic model of Chlamydomonas reinhardtii. It holds 4 reactions and 5 genes.

reaction | equation | compartment | EC | gene rule | PMID
Malate dehydrogenase, flagellar | H+ + NADH + Oxaloacetate <-> L-Malate + NAD+ | flagellum | 1.1.1.37, 1.1.1.299 | CRv4_Au5_s12_g2758_t1 | -
Malate dehydrogenase, chloroplast | H+ + NADH + Oxaloacetate <-> L-Malate + NAD+ | chloroplast | 1.1.1.37, 1.1.1.299 | CRv4_Au5_s3_g11041_t1 or CRv4_Au5_s9_g15688_t1 | -
Malate dehydrogenase  mitochondrial | L-Malate + NAD+ <-> H+ + NADH + Oxaloacetate | mitochondria | 1.1.1.37, 1.1.1.299 | CRv4_Au5_s2_g9718_t1 | -
Malate dehydrogenase  peroxisomal | L-Malate + NAD+ <-> H+ + NADH + Oxaloacetate | peroxisome/glyoxysome | 1.1.1.37, 1.1.1.299 | CRv4_Au5_s10_g117_t1 | -

Genes: CRv4_Au5_s12_g2758_t1, CRv4_Au5_s3_g11041_t1, CRv4_Au5_s9_g15688_t1, CRv4_Au5_s2_g9718_t1, CRv4_Au5_s10_g117_t1